Organism: Pseudomonas aeruginosa PAO1
General function: response to mercury ion, response to cadmium ion, response to antibiotic

## Gene Ontology
Process: response to mercury ion; response to cadmium ion; response to antibiotic

Protein: YgiW (ygiW, PA0320)